Reaction: H2O + beta-Casomorphin <-> L-Isoleucine + Tyr-Pro-Phe-Val-Glu-Pro (SABIO-RK)
MetaNetX Reaction: MNXR131939

Homo sapiens: angiotensin-converting enzyme 2 (EC 3.4.17.23).
  - beta-Casomorphin + H2O => L-Isoleucine + Tyr-Pro-Phe-Val-Glu-Pro; rate law Michaelis-Menten; recombinant; pH 6.5, 22 °C; Km(beta-Casomorphin) 3.1e-05 ± 6e-07 M, kcat 6.8 ± 0.07 s^-1, concentration(unknown compound) 2.5e-11 to 7e-10 M, kcat/Km(beta-Casomorphin) 2.2e+05 M^-1 s^-1, concentration(beta-Casomorphin) 8e-07 to 0.002 M
Also curated for: Homo sapiens EC 3.4.17.23 angiotensin-converting enzyme 2 (PMID 11815627).